Reaction: Divinylprotochlorophyllide a (MNXM147096) + NADPH (MNXM738702) = NADP(+) (MNXM5) + Protochlorophyllide (MNXM738918)
Not balanced or not checked.
Compounds:
- Divinylprotochlorophyllide a (MNXM147096; biggM:dvpchlda)
- NADPH (MNXM738702; chebi:57783), C21H26N7O17P3, charge -4, SMILES NC(=O)C1=CN([C@@H]2O[C@H](COP(=O)([O-])OP(=O)([O-])OC[C@H]3O[C@@H](N4C=NC5=C4N=CN=C5N)[C@H](OP(=O)([O-])[O-])[C@@H]3O)[C@@H](O)[C@H]2O)C=CC1
- NADP(+) (MNXM5; chebi:58349), C21H25N7O17P3, charge -3, SMILES NC(=O)C1=CC=C[N+]([C@@H]2O[C@H](COP(=O)([O-])OP(=O)([O-])OC[C@H]3O[C@@H](N4C=NC5=C4N=CN=C5N)[C@H](OP(=O)([O-])[O-])[C@@H]3O)[C@@H](O)[C@H]2O)=C1
- Protochlorophyllide (MNXM738918; biggM:pchlld)

The same reaction in each source database:
- BiGG: Nicotinamide adenine dinucleotide phosphate + Protochlorophyllide = H+ + Nicotinamide adenine dinucleotide phosphate - reduced + Divinylprotochlorophyllide a

Names: Divinyl protochlorophyllide a 8-vinyl-reductase

Source identifiers: BiGG DVOCHR_1
MetaNetX MNXR156029
